Diosmin
Homo sapiens, Comparative Toxicogenomics Database, MeSH D004145

Interactions in context:
- Diosmin binds to and results in increased activity of AHR protein (PMID 14644660)

Effects on cell and tissue processes:
- Diosmin results in increased apoptotic process, in Prostate, Cell Line, Tumor (PMID 25499067)
- Diosmin results in decreased cell population proliferation, in Prostate, Cell Line, Tumor (PMID 25499067)
- Diosmin results in increased cellular response to DNA damage stimulus, in Prostate, Cell Line, Tumor (PMID 25499067)
- Diosmin affects DNA demethylation, in Prostate, Cell Line, Tumor (PMID 25499067)
- Diosmin results in decreased membrane lipid catabolic process, in Fibroblasts, Cells, Cultured (PMID 1822683)
- Diosmin results in increased reactive oxygen species metabolic process, in Prostate, Cell Line, Tumor (PMID 25499067)
- Diosmin results in increased superoxide anion generation, in Prostate, Cell Line, Tumor (PMID 25499067)
